Organism: Homo sapiens
Source: scConnect, family

Members (3):
1. SLC52A1, SLC52A2, SLC52A3

Category: SLC52 family of riboflavin transporters